L-proline biosynthesis in Leuconostoc mesenteroides subsp. mesenteroides (strain ATCC 8293 / DSM 20343 / BCRC 11652 / CCM 1803 / JCM 6124 / NCDO 523 / NBRC 100496 / NCIMB 8023 / NCTC 12954 / NRRL B-1118 / 37Y)

Class: Amino-acid biosynthesis

Sub-pathway: L-glutamate 5-semialdehyde from L-glutamate
Step 2 of 2: Gamma-glutamyl phosphate reductase, gene proA (LEUM_0295), UniProt Q03ZF1, EC 1.2.1.41
  L-glutamate 5-semialdehyde + phosphate + NADP(+) = L-glutamyl 5-phosphate + NADPH + H(+) [RHEA:19541]
  Location: Cytoplasm
  Evidence for the pathway: by sequence model
